(CHRNA7)3:(CHRNB2)2 acetylcholine receptor signaling pathway gated by Acetylcholine, calcium transport. (Human)
GO-CAM causal activity model. Organism: Homo sapiens.

Activities:
1. acetylcholine-gated monoatomic cation-selective channel activity, enabled by acetylcholine-gated channel complex (made of CHRNA7, CHRNB2) [direct assay: PMID 38161283]
   calcium(2+) (located in synaptic cleft) => calcium(2+) (located in presynapse) [PMID 17132685]
   occurs in: presynaptic membrane (part of cholinergic synapse (part of cholinergic neuron)) [PMID 38161283]
   part of: acetylcholine receptor signaling pathway (part of synaptic transmission, cholinergic) [PMID 38161283]
   small-molecule activator (+): acetylcholine (located in synaptic cleft)
Other statements:
- synaptic cleft

Gene products: CHRNA7, CHRNB2